MNXR153672: Acetyl-CoA:D-glucosamine-1-phosphate N-acetyltransferase

Reaction: acetyl-CoA (MNXM1104266) + alpha-D-glucosamine 1-phosphate (MNXM1364052) = H(+) (MNXM1) + CoA (MNXM727276) + N-acetyl-D-mannosamine 1-phosphate (MNXM729920)
Mass and charge balanced.
Compounds:
- acetyl-CoA (MNXM1104266; chebi:57288), C23H34N7O17P3S, charge -4, SMILES CC(=O)SCCNC(=O)CCNC(=O)[C@H](O)C(C)(C)COP(=O)([O-])OP(=O)([O-])OC[C@H]1O[C@@H](N2C=NC3=C2N=CN=C3N)[C@H](O)[C@@H]1OP(=O)([O-])[O-]
- alpha-D-glucosamine 1-phosphate (MNXM1364052; chebi:58516), C6H13NO8P, charge -1, SMILES [NH3+][C@H]1[C@@H](OP(=O)([O-])[O-])O[C@H](CO)[C@@H](O)[C@@H]1O
- H(+) (MNXM1; mnx:PROTON), H, charge 1, SMILES [H+]
- CoA (MNXM727276; chebi:57287), C21H32N7O16P3S, charge -4, SMILES CC(C)(COP(=O)([O-])OP(=O)([O-])OC[C@H]1O[C@@H](N2C=NC3=C2N=CN=C3N)[C@H](O)[C@@H]1OP(=O)([O-])[O-])[C@@H](O)C(=O)NCCC(=O)NCCS
- N-acetyl-D-mannosamine 1-phosphate (MNXM729920; metacycM:N-ACETYLD-D-MANNOSAMINE-1P), C8H14NO9P, charge -2, SMILES CC(=O)N[C@@H]1C(OP(=O)([O-])[O-])O[C@H](CO)[C@@H](O)[C@@H]1O
EC numbers: 2.3.1.157 (glucosamine-1-phosphate N-acetyltransferase)

The same reaction in each source database:
- ModelSEED rxn03638 (Acetyl-CoA:D-glucosamine-1-phosphate N-acetyltransferase; R05332; acetyl-CoA:alpha-D-glucosamine-1-phosphate N-acetyltransferase; acetyltransferase; glucosamine-1-phosphate N-acetyltransferase; glucosamine-1-phosphateN-acetyltransferase): Acetyl-CoA + D-Glucosamine1-phosphate = CoA + H+ + N-Acetyl-D-glucosamine1-phosphate
- ModelSEED rxn30020 (glucosamine-1-phosphate N-acetyltransferase; Acetyl-CoA:D-glucosamine-1-phosphate N-acetyltransferase; G1PACT; acetyl-CoA:alpha-D-glucosamine-1-phosphate N-acetyltransferase; acetyltransferase; glucosamine-1-phosphateN-acetyltransferase): Acetyl-CoA + D-Glucosamine1-phosphate = CoA + H+ + N-Acetyl-D-glucosamine1-phosphate
